4-Acetyl-1-(beta-D-ribofuranosyl)cytosine (cpd23038) in ModelSEED biochemistry

formula C11H15N3O6, charge 0, mass 285.0; SMILES CC(=O)Nc1ccn([C@@H]2O[C@H](CO)[C@@H](O)[C@H]2O)c(=O)n1; InChIKey NIDVTARKFBZMOT-PEBGCTIMSA-N

Synonyms: 4-Acetylcytidine; 4-acetylcytidine; N4-acetylcytidine; Acetamide, N-(1,2-dihydro-2-oxo-1-beta-D-ribofuranosyl-4-pyrimidinyl); Acetylcytidine; N(4)-acetylcytidine; N-[1-[(2R,3R,4S,5R)-3,4-dihydroxy-5-(hydroxymethyl)oxolan-2-yl]-2-oxopyrimidin-4-yl]acetamide; N-acetylcytidine

MetaCyc CPD-11648; ChEBI 70989

Consumed in:
- H2O + 4-Acetyl-1-(beta-D-ribofuranosyl)cytosine <=> Acetate + H+ + Cytidine (rxn55364)
- ATP + 4-Acetyl-1-(beta-D-ribofuranosyl)cytosine <=> ADP + H+ + N(4)-acetylcytidine 5'-phosphate (rxn55563)